n-TCgca40 (MGI:MGI:4413807)
Organism: Mus musculus
Type: Gene Ontology causal activity model

Annotated activities:
- n-TCgca40 acts causally upstream of or within translational elongation [PMID 2016065]
- n-TCgca40 has triplet codon-amino acid adaptor activity [PMID 2016065]
Other statements:
- n-TCgca40 has no recorded location [GO_REF:0000015]